BioModels BIOMD0000000032: Kofahl2004_PheromonePathway

Organism: Saccharomyces cerevisiae
Publication: PMID 15300679
Annotated as: GO:0019236, GO:0000165

This a model from the article:
Modelling the dynamics of the yeast pheromone pathway.
Kofahl B, Klipp E Yeast[2004 Jul; Volume: 21 (Issue: 10 )] Page info: 831-50 15300679,
Abstract:
We present a mathematical model of the dynamics of the pheromone pathways in haploid yeast cells of mating type MATa after stimulation with pheromone alpha-factor. The model consists of a set of differential equations and describes the dynamics of signal transduction from the receptor via several steps, including a G protein and a scaffold MAP kinase cascade, up to changes in the gene expression after pheromone stimulation in terms of biochemical changes (complex formations, phosphorylations, etc.). The parameters entering the models have been taken from the literature or adapted to observed time courses or behaviour. Using this model we can follow the time course of the various complex formation processes and of the phosphorylation states of the proteins involved. Furthermore, we can explain the phenotype of more than a dozen well-characterized mutants and also the graded response of yeast cells to varying concentrations of the stimulating pheromone.
The model was updated on 21st October 2010, by Vijayalakshmi Chelliah.
The following changes were made: 1) The model has been converted to SBML l2v4. 2) The model has been recurated and the curation figure was updated (units are in nanoMolar; but the publication has units in microMolar). Simulations were done using Copasi v4.6 (Build 32). 3) Notes have been added. 4) Annotation for one of the species has been corrected (Complex M).
SBML level 2 code generated for the JWS Online project by Jacky Snoep using
PySCeS
Run this model online at
http://jjj.biochem.sun.ac.za
To cite JWS Online please refer to: Olivier, B.G. and Snoep, J.L. (2004)
Web-based modelling using JWS Online, Bioinformatics, 20:2143-2144
The following are the four major differences between the original publication by Kofahl et al and the model that actually is able to replicate the results as depicted in the publication (those corrections have been made in agreement with the authors):
1. Bar1 is the inactive protease present inside the cell but the publication wrongly mentions that Bar1 is also the protease that is present on the extracellular surface.
The model correctly names the protease in it's different forms by calling inactive Bar1 within the cell as Bar1, active Bar1 within the cell as Bar1a and extracellular Bar1 as Bar1aex
2. The initial amount of Alpha-factor is given as 1000nM but the model uses a value of 100nM.
3. The value of the paramenter k8 is given as 0.33 but the model uses a value of 0.033.
4. The value of the paramenter k41 is given as 0.002 but the model uses a value of 0.02.

Compartments: Extracellular (size 1) GO:0005615; cell (size 1) GO:0005623

Species
- α-factor: symbol alpha; in Extracellular; initial 100
- Ste2 [cell]: initial 1666.67; UniProt P06842 STE2
- Ste2active: symbol Ste2a; in cell; initial 0; UniProt P06842 STE2
- Gαβγ: symbol Gabc; in cell; initial 1666.67; UniProt P08539 GPA1; UniProt P18851 STE4; UniProt P18852 STE18
- GαGTP: symbol GaGTP; in cell; initial 0; UniProt P08539 GPA1
- Gβγ: symbol Gbc; in cell; initial 0; UniProt P18851 STE4; UniProt P18852 STE18
- GαGDP: symbol GaGDP; in cell; initial 0; UniProt P08539 GPA1
- complexC [cell]: initial 235.725; UniProt P16892 FUS3; UniProt P23561 STE11; UniProt P06784 STE7; UniProt P32917 STE5
- complexD [cell]: initial 0; UniProt P23561 STE11; UniProt P18851 STE4; UniProt P32917 STE5; UniProt P06784 STE7; UniProt P08539 GPA1; UniProt P16892 FUS3; UniProt P18852 STE18
- Ste5 [cell]: initial 158.332; UniProt P32917 STE5
- Ste11 [cell]: initial 158.332; UniProt P23561 STE11
- complexA [cell]: initial 105.943; UniProt P32917 STE5; UniProt P23561 STE11
- Ste7 [cell]: initial 36.3997; UniProt P06784 STE7
- Fus3 [cell]: initial 686.4; UniProt P16892 FUS3
- complexB [cell]: initial 77.8754; UniProt P06784 STE7; UniProt P16892 FUS3
- Ste20 [cell]: initial 1000; UniProt Q03497 STE20
- complexE [cell]: initial 0; UniProt P18852 STE18; UniProt P18851 STE4; UniProt P08539 GPA1; UniProt P16892 FUS3; UniProt P06784 STE7; UniProt Q03497 STE20; UniProt P23561 STE11; UniProt P32917 STE5
- complexF [cell]: initial 0; UniProt P18851 STE4; UniProt P18852 STE18; UniProt P08539 GPA1; UniProt P16892 FUS3; UniProt Q03497 STE20; UniProt P06784 STE7; UniProt P32917 STE5; UniProt P23561 STE11
- complexG [cell]: initial 0; UniProt P18852 STE18; UniProt P18851 STE4; UniProt P08539 GPA1; UniProt P16892 FUS3; UniProt P06784 STE7; UniProt P23561 STE11; UniProt Q03497 STE20; UniProt P32917 STE5
- complexH [cell]: initial 0; UniProt P18852 STE18; UniProt P18851 STE4; UniProt P16892 FUS3; UniProt P08539 GPA1; UniProt P06784 STE7; UniProt P23561 STE11; UniProt Q03497 STE20; UniProt P32917 STE5
- complexI [cell]: initial 0; UniProt P18852 STE18; UniProt P18851 STE4; UniProt P08539 GPA1; UniProt P06784 STE7; UniProt P16892 FUS3; UniProt Q03497 STE20; UniProt P23561 STE11; UniProt P32917 STE5
- complexL [cell]: initial 0; UniProt P18852 STE18; UniProt P18851 STE4; UniProt P08539 GPA1; UniProt P06784 STE7; UniProt Q03497 STE20; UniProt P23561 STE11; UniProt P32917 STE5
- Fus3PP [cell]: initial 0; UniProt P16892 FUS3
- complexK [cell]: initial 0; UniProt P18852 STE18; UniProt P18851 STE4; UniProt P08539 GPA1; UniProt P16892 FUS3; UniProt P06784 STE7; UniProt Q03497 STE20; UniProt P23561 STE11; UniProt P32917 STE5
- Ste12 [cell]: initial 200; UniProt P13574 STE12
- Ste12active: symbol Ste12a; in cell; initial 0; UniProt P13574 STE12
- Bar1 [cell]: initial 200; UniProt P12630 BAR1
- Bar1active: symbol Bar1a; in cell; initial 0; UniProt P12630 BAR1
- Bar1activeEx: symbol Bar1aex; in Extracellular; initial 0; UniProt P12630 BAR1
- Far1 [cell]: initial 500; UniProt P21268 FAR1
- Far1PP [cell]: initial 0; UniProt P21268 FAR1
- Far1ubiquitin: symbol Far1U; in cell; initial 0; UniProt P21268 FAR1
- complexM [cell]: initial 0; UniProt P21268 FAR1; UniProt P18851 STE4; UniProt P18852 STE18
- complexN [cell]: initial 0; UniProt P21268 FAR1; UniProt P00546 CDC28
- Cdc28 [cell]: initial 300; UniProt P00546 CDC28
- Sst2 [cell]: initial 0; UniProt P11972 SST2
- p [cell]: initial 0; fixed

Reactions
1. alpha degradation: α-factor => (nothing)
   modifier: Bar1activeEx (raises the rate)
   rate = Extracellular * alpha * Bar1aex * k1
   with k1 = 0.03 min inv nM inv
   GO:0030163
2. v2: Ste2 [cell] <=> Ste2active
   modifier: α-factor (raises the rate)
   rate = compartment * Ste2 * alpha * k2
   with k2 = 0.0012 min inv nM inv
   GO:0004934
3. v3: Ste2active <=> Ste2 [cell]
   rate = compartment * Ste2a * k3
   with k3 = 0.6 min inv
4. v4: Ste2active <=> p [cell]
   rate = compartment * Ste2a * k4
   with k4 = 0.24 min inv
   GO:0030163
5. v5: Ste2 [cell] => (nothing)
   rate = compartment * Ste2 * k5
   with k5 = 0.024 min inv
   GO:0030163
6. v6: Gαβγ <=> GαGTP + Gβγ
   modifier: Ste2active (raises the rate)
   rate = compartment * Ste2a * Gabc * k6
   with k6 = 0.0036 min inv nM inv
   GO:0004930
7. v7: GαGTP <=> GαGDP
   rate = compartment * GaGTP * k7
   with k7 = 0.24 min inv
   GO:0003924
8. v8: GαGTP <=> GαGDP
   modifier: Sst2 [cell] (raises the rate)
   rate = compartment * GaGTP * Sst2 * k8
   with k8 = 0.033 min inv nM inv
   GO:0005096
9. v9: GαGDP + Gβγ <=> Gαβγ
   rate = compartment * GaGDP * Gbc * k9
   with k9 = 2000 min inv nM inv
10. v10: Gβγ + complexC [cell] <=> complexD [cell]
   rate = compartment * Gbc * complexC * k10
   with k10 = 0.1 min inv nM inv
   GO:0005078
11. v11: complexD [cell] <=> Gβγ + complexC [cell]
   rate = compartment * complexD * k11
   with k11 = 5 min inv
   GO:0043241
12. v12: Ste11 [cell] + Ste5 [cell] <=> complexA [cell]
   rate = compartment * Ste5 * Ste11 * k12
   with k12 = 1 min inv nM inv
13. v13: complexA [cell] <=> Ste11 [cell] + Ste5 [cell]
   rate = compartment * complexA * k13
   with k13 = 3 min inv
   GO:0043241
14. v14: Fus3 [cell] + Ste7 [cell] <=> complexB [cell]
   rate = compartment * Ste7 * Fus3 * k14
   with k14 = 1 min inv nM inv
   GO:0051019
15. v15: complexB [cell] <=> Fus3 [cell] + Ste7 [cell]
   rate = compartment * complexB * k15
   with k15 = 3 min inv
   GO:0043241
16. v16: complexA [cell] + complexB [cell] <=> complexC [cell]
   rate = compartment * complexA * complexB * k16
   with k16 = 3 min inv nM inv
   GO:0005078
17. v17: complexC [cell] <=> Fus3 [cell] + Ste11 [cell] + Ste7 [cell] + Ste5 [cell]
   rate = compartment * complexC * k17
   with k17 = 100 min inv
   GO:0043241
18. v18: complexD [cell] + Ste20 [cell] <=> complexE [cell]
   rate = compartment * complexD * Ste20 * k18
   with k18 = 5 min inv nM inv
   GO:0004674
19. v19: complexE [cell] <=> complexD [cell] + Ste20 [cell]
   rate = compartment * complexE * k19
   with k19 = 1 min inv
   GO:0043241
20. v20: complexE [cell] <=> complexF [cell]
   rate = compartment * complexE * k20
   with k20 = 10 min inv
   EC 2.7.11.1, GO:0000185, GO:0008349
21. v21: complexE [cell] <=> Gβγ + Ste7 [cell] + Ste5 [cell] + Fus3 [cell] + Ste20 [cell] + Ste11 [cell]
   rate = compartment * complexE * k21
   with k21 = 5 min inv
   GO:0043241
22. v22: complexF [cell] <=> complexG [cell]
   rate = compartment * complexF * k22
   with k22 = 47 min inv
   EC 2.7.11.25, GO:0000186, GO:0004709
23. v23: complexF [cell] <=> Gβγ + Ste7 [cell] + Ste5 [cell] + Fus3 [cell] + Ste20 [cell] + Ste11 [cell]
   rate = compartment * complexF * k23
   with k23 = 5 min inv
   GO:0043241
24. v24: complexG [cell] <=> complexH [cell]
   rate = compartment * complexG * k24
   with k24 = 345 min inv
   EC 2.7.12.2, GO:0004708, GO:0000187
25. v25: complexG [cell] <=> Gβγ + Ste7 [cell] + Ste5 [cell] + Fus3 [cell] + Ste20 [cell] + Ste11 [cell]
   rate = compartment * complexG * k25
   with k25 = 5 min inv
   GO:0043241
26. v26: complexH [cell] <=> complexI [cell]
   rate = compartment * complexH * k26
   with k26 = 50 min inv
   GO:0006468
27. v27: complexH [cell] <=> Gβγ + Ste7 [cell] + Ste5 [cell] + Fus3 [cell] + Ste20 [cell] + Ste11 [cell]
   rate = compartment * complexH * k27
   with k27 = 5 min inv
   GO:0043241
28. v28: complexI [cell] <=> complexL [cell] + Fus3PP [cell]
   rate = compartment * complexI * k28
   with k28 = 140 min inv
   GO:0043241
29. v29: complexL [cell] + Fus3 [cell] <=> complexK [cell]
   rate = compartment * complexL * Fus3 * k29
   with k29 = 10 min inv nM inv
   GO:0051019
30. v30: complexK [cell] <=> complexL [cell] + Fus3 [cell]
   rate = compartment * complexK * k30
   with k30 = 1 min inv
   GO:0043241
31. v31: complexK [cell] <=> complexI [cell]
   rate = compartment * complexK * k31
   with k31 = 250 min inv
   EC 2.7.12.2, GO:0004708, GO:0000187
32. v32: complexL [cell] <=> Gβγ + Ste7 [cell] + Ste5 [cell] + Ste20 [cell] + Ste11 [cell]
   rate = compartment * complexL * k32
   with k32 = 5 min inv
   GO:0043241
33. v33: Fus3PP [cell] <=> Fus3 [cell]
   rate = compartment * Fus3PP * k33
   with k33 = 50 min inv
   EC 3.1.3.16, GO:0016311, GO:0000188
34. v34: Ste12 [cell] + Fus3PP [cell] <=> Ste12active
   rate = compartment * Ste12 * Fus3PP * k34
   with k34 = 18 min inv nM inv
   GO:0004707, GO:0051019
35. v35: Ste12active <=> Ste12 [cell] + Fus3PP [cell]
   rate = compartment * Ste12a * k35
   with k35 = 10 min inv
   GO:0043241
36. v36: Bar1 [cell] <=> Bar1active
   modifier: Ste12active (raises the rate)
   rate = compartment * Ste12a * Bar1 * k36
   with k36 = 0.1 min inv nM inv
   GO:0003700
37. v37: Bar1active <=> Bar1 [cell]
   rate = compartment * Bar1a * k37
   with k37 = 0.1 min inv
   GO:0043241
38. v38: Bar1active <=> Bar1activeEx
   rate = compartment * Bar1a * k38
   with k38 = 0.01 min inv
   GO:0006611
39. v39: Far1 [cell] <=> Far1PP [cell]
   modifier: Fus3PP [cell] (raises the rate)
   rate = compartment * Far1 * Fus3PP * Fus3PP / (100 * 100 + Fus3PP * Fus3PP) * k39
   with k39 = 18 min inv
   EC 2.7.11.24, GO:0004707
40. v40: Far1PP [cell] <=> Far1 [cell]
   rate = compartment * Far1PP * k40
   with k40 = 1 min inv
   EC 3.1.3.16, GO:0016311
41. v41: Far1 [cell] <=> Far1ubiquitin
   modifier: Cdc28 [cell] (raises the rate)
   rate = compartment * Far1 * Cdc28 * k41
   with k41 = 0.02 min inv nM inv
   GO:0016567
42. v42: Gβγ + Far1PP [cell] <=> complexM [cell]
   rate = compartment * Gbc * Far1PP * k42
   with k42 = 0.1 min inv nM inv
43. v43: complexM [cell] <=> Gβγ + Far1PP [cell]
   rate = compartment * complexM * k43
   with k43 = 0.01 min inv
   GO:0043241
44. v44: complexN [cell] <=> Cdc28 [cell] + Far1PP [cell]
   rate = compartment * complexN * k44
   with k44 = 0.01 min inv
   GO:0043241
45. v45: Cdc28 [cell] + Far1PP [cell] <=> complexN [cell]
   rate = compartment * Far1PP * Cdc28 * k45
   with k45 = 0.1 min inv nM inv
   GO:0004861
46. v46: p [cell] <=> Sst2 [cell]
   modifier: Fus3PP [cell] (raises the rate)
   rate = compartment * Fus3PP^2 / (4^2 + Fus3PP^2) * k46
   with k46 = 200 nM min inv
   EC 2.7.11.24, GO:0004707
47. v47: Sst2 [cell] <=> p [cell]
   rate = compartment * Sst2 * k47
   with k47 = 1 min inv